# Hspb2-Hspb3 complex

Organism: Rattus norvegicus
Source: CORUM
Purification: molecular sieving;  coimmunoprecipitation
Reference: PMID 10625651

Subunits (2):
- Hspb2 (heat shock protein family B (small) member 2): Heat shock protein beta-2 
- Hspb3 (heat shock protein family B (small) member 3): Heat shock protein beta-3

Functions: protein binding
